Pathway figure: Estrogen metabolism pathway including enzymes (blue field) and chemical compounds
Paper: Exploring estrogenic activity in lung cancer. Bartosz Kazimierz Słowikowski, et al. Mol Biol Rep. 2017;44(1):35-50. PMC5310573, F5
Text mining of the figure suggests these Homo sapiens genes: HSD17B2, HSD17B4, HSD3B1, STS, CYP19A1, HSD17B1, HSD17B3, HSD17B7, HSD17B10
Text mining of the figure suggests these Mus musculus genes: Hsd17b2, Hsd17b4, Hsd3b1, Sts, oh, Cyp19a1, Hsd17b1, Hsd17b3, Hsd17b7, Hsd17b10

Caption: Estrogen metabolism pathway including enzymes (blue field) and chemical compounds. Blue arrows indicate the direction of the reaction catalyzed by proper enzymes. HSD17β hydroxysteroid 17β dehydrogenase, EST estrone sulfotransferase, STS steroid sufatase. (Color figure online)
